MNXR123843: RXNQT-4332.c

Reaction: 7-Methylthioheptyl-desulfoglucosinolate (MNXM10427) + 3'-phosphoadenylyl sulfate (MNXM1104555) = adenosine 3',5'-bisphosphate (MNXM1103458) + H(+) (MNXM1) + 7-(methylsulfanyl)heptyl-glucosinolate (MNXM726208)
Mass and charge balanced.
Compounds:
- 7-Methylthioheptyl-desulfoglucosinolate (MNXM10427; keggC:C21650), C15H29NO6S2, charge 0, SMILES CSCCCCCCC/C(=N/O)S[C@@H]1O[C@H](CO)[C@@H](O)[C@H](O)[C@H]1O
- 3'-phosphoadenylyl sulfate (MNXM1104555; chebi:58339), C10H11N5O13P2S, charge -4, SMILES NC1=NC=NC2=C1N=CN2[C@@H]1O[C@H](COP(=O)([O-])OS(=O)(=O)[O-])[C@@H](OP(=O)([O-])[O-])[C@H]1O
- adenosine 3',5'-bisphosphate (MNXM1103458; chebi:58343), C10H11N5O10P2, charge -4, SMILES NC1=NC=NC2=C1N=CN2[C@@H]1O[C@H](COP(=O)([O-])[O-])[C@@H](OP(=O)([O-])[O-])[C@H]1O
- H(+) (MNXM1; mnx:PROTON), H, charge 1, SMILES [H+]
- 7-(methylsulfanyl)heptyl-glucosinolate (MNXM726208; metacycM:CPDQT-296), C15H28NO9S3, charge -1, SMILES CSCCCCCCC/C(=N/OS(=O)(=O)[O-])S[C@@H]1O[C@H](CO)[C@@H](O)[C@H](O)[C@H]1O
EC numbers: 2.8.2.-; 2.8.2.38 (aliphatic desulfoglucosinolate sulfotransferase)

The same reaction in each source database:
- MetaCyc RXNQT-4332: 3'-phosphoadenylyl-sulfate + 7-(methylsulfanyl)heptyl-desulfoglucosinolate => adenosine 3',5'-bisphosphate + H+ + 7-(methylsulfanyl)heptyl-glucosinolate
- ModelSEED rxn27058 (RXNQT-4332.c): 3-phosphoadenylylsulfate + 7-methylthioheptyldesulfoglucosinolate = Adenosine 3-5-bisphosphate + H+ + 7-Methylthioheptyl glucosinolate
